Pathway figure: Pathways involved in the rapid antidepressant effects of nitrous oxide
Paper: Potential Pathways Involved in the Rapid Antidepressant Effects of Nitrous Oxide. Carlos A. Zarate, et al. Biol Psychiatry. 2015 Jul 1;78(1):2-4. PMC5116381, F1
Text mining of the figure suggests these Homo sapiens genes: GRIN1, GRIN2A, GRIN2B, GRIN2C, GRIN2D, GRIN3A, GRIN3B, DLG4, NOS1, NBL1, CASP1, CASP2, CASP4, CASP5, CASP6, CASP8, CASP9, CASP10, CASP12, CASP14, CASP3, CASP7, PRKG1, BDNF, BDNF-AS, ARC, NOL3

Caption: Potential pathways involved in the rapid antidepressant effects of nitrous oxide. Neuronal nitric oxide synthase is localized to N-methyl-D-aspartate receptors by the PDZ-domain adapter protein postsynaptic density protein 95. Nitric oxide (NO) acts intracellularly through different mechanisms such as nitrosylation and denitrification. The role of the NO pathway in neuroprotection has also been associated with decreased calcium influx and consequent inhibition of cell death, also increasing downstream neuroprotective proteins such as protein kinase B, cyclic AMP response element binding protein, brain-derived neurotrophic factor, and activity-regulated cytoskeleton-associated protein. NO diffuses into adjacent cells, where it activates guanylyl cyclase and long-term potentiation of protein kinase G, controls blood flow and neuronal transmission, and regulates pain (and possibly mood). The NO pathway plays a key role in cellular resilience, and NO and nitrous oxide have dual concentration-dependent effects. Physiologic levels induce plasticity, and higher concentrations activate lipid peroxidation, mitochondrial dysfunction, and apoptosis. The reactions of nitrification and denitrification involve electron transport systems and are linked to cellular energetics and adenosine triphosphate production. Arc, activity-regulated cytoskeleton-associated protein; BDNF, brain-derived neurotrophic factor; Ca2+, calcium; CREB, cyclic AMP response element binding protein; Cyt C, cytochrome C; NMDAR, N-methyl-D-aspartate receptor; nNOS, neuronal nitric oxide synthase; NO, nitric oxide; NO2, nitrogen dioxide; NO3, nitrate; N2O, nitrous oxide; PKG, protein kinase G; PSD95, postsynaptic density protein 95.
